# 13-Hydroxydocosanoic acid
KEGG compound C03049
Also called: 13-Hydroxydocosanoate

## Properties
* Formula: C22H44O3
* Exact mass: 356.3290
* Mol weight: 356.58

## Reactions
* UDP-glucose + 13-Hydroxydocosanoic acid <=> UDP + 13-beta-D-Glucosyloxydocosanoate (R04127, EC 2.4.1.158)

## Classification
* Lipids > FA  Fatty acyls > FA01 Fatty Acids and Conjugates > FA0105 Hydroxy fatty acids

## Cross-references
* PubChem: 5952
* ChEBI: 11320 17314
* LIPIDMAPS: LMFA01050210
* NIKKAJI: J297.187I
